SIGMAR1
Organism: Homo sapiens

Complexes listed under this subunit:
SIGMAR1-KCNH2 complex: KCNH2, SIGMAR1 [CORUM; PMID 25266722]
SIGMAR1 x3 [PDB; PDB:5hk1, PDB:6djz, PDB:5hk2, PDB:6dk0, PDB:6dk1]